Organism: Homo sapiens

Subunits:
Integrin beta-1 (ITGB1, UniProt P05556)
Polycystin-1 (PKD1, UniProt P98161). May be an ion-channel regulator. PKD1 and PKD2 may function through a common signaling pathway that is necessary for normal tubulogenesis. Involved in adhesive protein-protein and protein-carbohydrate interactions
Ras-related protein Rap-1A (RAP1A, UniProt P62834). Induces morphological reversion of a cell line transformed by a Ras oncogene. Counteracts the mitogenic function of Ras, at least partly because it can interact with Ras GAPs and RAF in a competitive manner

Enzyme or complex: ITGB1-RAP1A-PKD1 complex